ATP:1D-myo-inositol-hexakisphosphate 5-phosphotransferase
KEGG reaction R09087

## Equation
ATP + Phytic acid <=> ADP + 5-PP-InsP5

## Compounds
- ATP (C00002, C10H16N5O13P3)
- ADP (C00008, C10H15N5O10P2)
- Phytic acid (C01204, C6H18O24P6)
- 5-PP-InsP5 (C11526, C6H19O27P7)

## Substrate-product pairs
- ATP / ADP (RC00002)
- Phytic acid / 5-PP-InsP5 (RC00002)

## Pathways
- Inositol phosphate metabolism (map00562)
- Metabolic pathways (map01100)

## Enzymes
- inositol-hexakisphosphate 5-kinase (EC 2.7.4.21)

## Orthologs
- inositol-hexakisphosphate 5-kinase (IP6K, IHPK, K07756): human IP6K3, IP6K2, IP6K1; budding yeast KCS1
